The PRD1 Phage DNA Delivery (PRD1-DD) Family (TC 1.K.2)
=======================================================

Transporter Classification Database family. Class 1: Channels/Pores; subclass 1.K: . 1 transport systems.

1.K.2.1.1  PRD1 phage DNA delivery system (Proteins P11, P18 and P32)
Example: PRD1 DNA delivery system protein P11 (gene XI) (AAA32472) protein P18 (gene XVIII; Orfm) (AAA32469) protein P32 (gene XXXII; Orfn) (Q3T4M7). Protein of PRD1 (P27390) is homologous to P32 and is 55% identical with 2 TMSs. [Enterobacterial phage]
Substrates: deoxyribonucleic acid
Proteins: XI (P27382) - Infectivity protein P11 - Enterobacteria phage PRD1 (Bacteriophage PRD1) - 1 TMS; XVIII (P27389) - Protein P18 - Enterobacteria phage PRD1 (Bacteriophage PRD1) - 3 TMS; XXXII (Q3T4M7) - Protein P32 - Enterobacteria phage PRD1 (Bacteriophage PRD1) - 2 TMS - Virion membrane / Single-pass membrane protein
PMIDs: 1853567, 15946683, 12453208